Organism: Homo sapiens

Complexes listed under this subunit:
1. [this subunit] x2 [PDB; PDB:3i25, PDB:3dm6, PDB:3skf, PDB:4h3g, PDB:5qd5, PDB:4k9h, PDB:3kyr, PDB:7myi]

Subunit: BACE1